RbsR2 - Streptococcaceae
Streptococcaceae, RegPrecise 3

Biological process: Ribose utilization
Effector: Ribose
Regulator family: LacI
Regulator type: Transcription factor
Regulation mode: repressor
Genomes: Streptococcus pyogenes M1 GAS (1 genes); Streptococcus agalactiae 2603V/R (6 genes); Streptococcus uberis 0140J (6 genes); Lactococcus lactis subsp. cremoris SK11 (4 genes); Lactococcus lactis subsp. lactis Il1403 (6 genes); Streptococcus dysgalactiae subsp. equisimilis GGS_124 (5 genes); Streptococcus equi subsp. zooepidemicus MGCS10565 (6 genes)
Most common sites: CATAAAAAACGGTTGAACCA, TTGTGAAACCGTTTCCACAA, TAAAGAAAACGGTTACAATA, AAATGAAAACGGATACAATC, TAATGAAAACGGATACAATT, AAAAGAAAACGGTTACAACA

Regulated gene orthologs, most conserved first:
- rbsR2 (Transcriptional repressor of ribose utilization RbsR2, LacI family): 7 of 7 genomes (SPy1535, SAG0119, SUB1312, LACR_1803, L0145, SDEG_1537, Sez_0468)
- rbsK (Ribokinase (EC 2.7.1.15)): 6 of 7 genomes (SAG0118, SUB1311, LACR_1802, L86157, SDEG_1536, Sez_0469)
- rbsD (D-ribose pyranase (D-ribose mutarotase) (EC 5.5.1.n1)): 6 of 7 genomes (SAG0117, SUB1310, LACR_1801, L85737, SDEG_1535, Sez_0470)
- rbsA (Ribose ABC transport system, ATP-binding protein RbsA (TC 3.A.1.2.1)): 6 of 7 genomes (SAG0116, SUB1309, LACR_1800, L84240, SDEG_1534, Sez_0471)
- rbsB (Ribose ABC transport system, periplasmic ribose-binding protein RbsB (TC 3.A.1.2.1)): 5 of 7 genomes (SAG0114, SUB1307, L82310, SDEG_1533, Sez_0473)
- rbsC (Ribose ABC transport system, permease protein RbsC (TC 3.A.1.2.1)): 4 of 7 genomes (SAG0115, SUB1308, L83296, Sez_0472)
